Pathway: glutathione biosynthesis
Organism: Leptospira interrogans serogroup Icterohaemorrhagiae serovar copenhageni (strain Fiocruz L1-130)

Class: Sulfur metabolism

Sub-pathway: glutathione from L-cysteine and L-glutamate
Step 1 of 2: Glutamate--cysteine ligase, gene gshA (LIC_11812), UniProt Q72RD4, EC 6.3.2.2
  L-cysteine + L-glutamate + ATP = gamma-L-glutamyl-L-cysteine + ADP + phosphate + H(+) [RHEA:13285]
  Evidence for the pathway: by sequence model
